Pathway: selenocysteinyl-tRNA(Sec) biosynthesis
Organism: Lactiplantibacillus plantarum (strain ATCC BAA-793 / NCIMB 8826 / WCFS1) (Lactobacillus plantarum)

Class: Aminoacyl-tRNA biosynthesis

Sub-pathway: L-seryl-tRNA(Sec) from L-serine and tRNA(Sec)
Step 1 of 1: Serine--tRNA ligase 1, gene serS1 (lp_0501), UniProt Q88Z60, EC 6.1.1.11
  tRNA(Ser) + L-serine + ATP = L-seryl-tRNA(Ser) + AMP + diphosphate + H(+) [RHEA:12292]
  tRNA(Sec) + L-serine + ATP = L-seryl-tRNA(Sec) + AMP + diphosphate + H(+) [RHEA:42580]
  Location: Cytoplasm
  Function: Catalyzes the attachment of serine to tRNA(Ser). Is also able to aminoacylate tRNA(Sec) with serine, to form the misacylated tRNA L-seryl-tRNA(Sec), which will be further converted into selenocysteinyl-tRNA(Sec).
  Evidence for the pathway: by sequence model
Step 1 of 1: Serine--tRNA ligase 2, gene serS2 (lp_1012), UniProt Q88XZ7, EC 6.1.1.11
  tRNA(Ser) + L-serine + ATP = L-seryl-tRNA(Ser) + AMP + diphosphate + H(+) [RHEA:12292]
  tRNA(Sec) + L-serine + ATP = L-seryl-tRNA(Sec) + AMP + diphosphate + H(+) [RHEA:42580]
  Location: Cytoplasm
  Function: Catalyzes the attachment of serine to tRNA(Ser). Is also able to aminoacylate tRNA(Sec) with serine, to form the misacylated tRNA L-seryl-tRNA(Sec), which will be further converted into selenocysteinyl-tRNA(Sec).
  Evidence for the pathway: by sequence model
